Amino acid Metabolism in an organism that the file does not name
Subsystem of OptFlux repository model iAI549, a genome-scale metabolic model of an organism that the file does not name. It holds 1 reaction and 1 gene.

1. glutamate 5 semialdehyde dehydrogenase (G5SD), EC 1.2.1.41
   L Glutamate 5 phosphate + H + Nicotinamide adenine dinucleotide phosphate reduced → L Glutamate 5 semialdehyde + Nicotinamide adenine dinucleotide phosphate + Phosphate  (cytosol)
   Genes: 342